Cholesterol structure, synthesis, and metabolism
Cholesterol effects on the tumor immune microenvironment: from fundamental concepts to mechanisms and implications. Francisco Alejandro Lagunas-Rangel, et al. Front Oncol. 2025;15(NA). PMC12014580, F1

Overview of cholesterol structure, synthesis, and metabolism. (A) Schematic representation of the chemical structure of cholesterol, highlighting its characteristic sterol backbone and functional groups. (B) Diagram of the cholesterol biosynthetic pathway, detailing key enzymatic steps and intermediates involved in its synthesis. (C) Illustration of the absorption and systemic transport of dietary cholesterol, emphasizing the roles of intestinal uptake, incorporation into lipoproteins, and distribution throughout the body

Text mining of the figure suggests these Homo sapiens genes: APOE, LDLR, HMGCR, LPL, MVD, FDPS, SQLE, LSS
